Reaction: O2 + Cinnamyl alcohol <-> H2O2 + Cinnamaldehyde (SABIO-RK)
MetaNetX Reaction: MNXR129581

Pleurotus eryngii: aryl-alcohol oxidase (EC 1.1.3.7).
  - Cinnamyl alcohol + O2 => H2O2 + Cinnamaldehyde; rate law Michaelis-Menten; recombinant; pH 6, 24 °C; Km(Cinnamyl alcohol) 0.000708 ± 8.5e-05 M, kcat 65 ± 3 s^-1, kcat/Km(Cinnamyl alcohol) 7.8e+04 ± 1.1e+04 M^-1 s^-1, concentration(Cinnamyl alcohol) 0 to 0.008 M
Also curated for: Pleurotus eryngii EC 1.1.3.7 aryl-alcohol oxidase (PMID 15813702).